Pseudomonas aeruginosa PA14 (BioModels MODEL2205090001): Pentose phosphate pathway
Organism: Pseudomonas aeruginosa UCBPP-PA14
13 reactions and 16 genes.
The model assigns no subsystems; reactions are grouped by the KEGG pathway of their KEGG reaction, so a group may be only a fragment of its pathway.

reaction | equation | compartment | EC | gene rule | PMID
2DHGLCK: Dehydrogluconokinase | ATP + 2 H+ + 2-Dehydro-D-gluconate => ADP + 6-Phospho-2-dehydro-D-gluconate | cytosol | 2.7.1.13, 2.7.1.45 | PA14_35340 | -
PGLCNDH: Phosphogluconate 2 dehydrogenase | NADPH + 6-Phospho-2-dehydro-D-gluconate <=> 6-Phospho-D-gluconate + 2 H+ + NADP+ | cytosol | 1.1.1.43 | PA14_35320 | -
EDD: 6-phosphogluconate dehydratase | 6-Phospho-D-gluconate => 2-Dehydro-3-deoxy-D-gluconate 6-phosphate + H2O | cytosol | 4.2.1.12 | PA14_22910 | -
EDA: 2-dehydro-3-deoxy-phosphogluconate aldolase | 2-Dehydro-3-deoxy-D-gluconate 6-phosphate => Glyceraldehyde 3-phosphate + Pyruvate | cytosol | 4.1.2.55, 4.1.2.14, 4.1.3.42 | PA14_23090 or PA14_23620 | -
TALA: Transaldolase | Glyceraldehyde 3-phosphate + Sedoheptulose 7-phosphate <=> D-Erythrose 4-phosphate + D-Fructose 6-phosphate | cytosol | 2.2.1.2 | PA14_27960 | -
TKT2: Transketolase | D-Erythrose 4-phosphate + D-Xylulose 5-phosphate <=> D-Fructose 6-phosphate + Glyceraldehyde 3-phosphate | cytosol | 2.2.1.1 | PA14_07130 | -
G6PBDH: Beta-D-Glucose-6-phosphate NADP+ 1-oxoreductase | NADP+ + Beta D glucose 6 phosphate => 6-phospho-D-glucono-1,5-lactone + H+ + NADPH | cytosol | 1.1.1.49, 1.1.1.363 | PA14_23070 or PA14_71800 | -
PGL: 6-phosphogluconolactonase | 6-phospho-D-glucono-1,5-lactone + H2O => 6-Phospho-D-gluconate + H+ | cytosol | 3.1.1.31 | PA14_23080 | -
RPE: Ribulose 5-phosphate 3-epimerase | D-Ribulose 5-phosphate <=> D-Xylulose 5-phosphate | cytosol | 5.1.3.1 | PA14_07910 | -
R15BPK: Ribose-1,5-bisphosphokinase | ATP + D-Ribose 1,5-bisphosphate => ADP + 5-Phospho-alpha-D-ribose 1-diphosphate | cytosol | 2.7.4.23 | PA14_20440 | -
rxn13836: Gluconolactonase | Gluconolactone [extracellular space] + H2O [cytosol] <=> H+ [cytosol] + D-Gluconate [extracellular space] | several | - | PA14_09550 or PA14_47490 | -
rJB00279_new | 2-Dehydro-D-gluconate + H+ + NADPH <=> D-Gluconate + NADP+ | cytosol | 1.1.1.215 | PA14_13500 | -
GNK: Gluconokinase | ATP + D-Gluconate => 6-Phospho-D-gluconate + ADP + H+ | cytosol | 2.7.1.12 | PA14_34640 | -